MNXR144394: glucose-1,6-bisphosphate synthase

Reaction: D-glucose 6-phosphate (MNXM1364111) + Glyceric acid 1,3-biphosphate (MNXM1364465) = glucose-1,6-bisphosphate (MNXM162819) + 5 H(+) (MNXM1) + (2R)-3-phosphoglycerate (MNXM727604)
Mass and charge balanced.
Compounds:
- D-glucose 6-phosphate (MNXM1364111; chebi:61548), C6H11O9P, charge -2, SMILES O=P([O-])([O-])OC[C@H]1OC(O)[C@H](O)[C@@H](O)[C@@H]1O
- Glyceric acid 1,3-biphosphate (MNXM1364465; chebi:89363), C3H8O10P2, charge 0, SMILES O=C(OP(=O)(O)O)C(O)COP(=O)(O)O
- glucose-1,6-bisphosphate (MNXM162819; metacycM:GLUCOSE-16-DIPHOSPHATE), C6H10O12P2, charge -4, SMILES O=P([O-])([O-])OC[C@H]1OC(OP(=O)([O-])[O-])[C@H](O)[C@@H](O)[C@@H]1O
- H(+) (MNXM1; mnx:PROTON), H, charge 1, SMILES [H+]
- (2R)-3-phosphoglycerate (MNXM727604; chebi:58272), C3H4O7P, charge -3, SMILES O=C([O-])[C@H](O)COP(=O)([O-])[O-]
EC numbers: 2.7.1.106 (glucose-1,6-bisphosphate synthase)

The same reaction in each source database:
- SABIO-RK 13455: Glycerate 1,3-bisphosphate + Glucose 6-phosphate = Glycerate 3-phosphate + Glucose 1,6-bisphosphate
